Curated chemical-gene interactions, Comparative Toxicogenomics Database
Organism: Homo sapiens

The compound results in decreased expression of protein:
- BAX, BCL2, BCL2L1, TP53 (PMID 22285236)

The compound results in increased activity of protein:
- CASP3 (PMID 22285236)

Compound: atranorin (MeSH C026304)
